RHEA:24805: (2S)-2-acetolactate + thiamine diphosphate = 2-(1-hydroxyethyl)thiamine diphosphate + pyruvate

Left side:
- (2S)-2-acetolactate [(2S)-2-hydroxy-2-methyl-3-oxobutanoate]: CHEBI:58476; formula C5H7O4, charge -1; SMILES CC(=O)[C@](C)(O)C(=O)[O-]
- thiamine diphosphate [thiamine(1+) diphosphate(3−)]: CHEBI:58937; formula C12H16N4O7P2S, charge -2; SMILES Cc1ncc(C[n+]2csc(CCOP(=O)([O-])OP(=O)([O-])[O-])c2C)c(N)n1
Right side:
- 2-(1-hydroxyethyl)thiamine diphosphate [2-(1-hydroxyethyl)thiamine diphosphate(2−)]: CHEBI:58939; formula C14H20N4O8P2S, charge -2; SMILES Cc1ncc(C[n+]2c(C(C)O)sc(CCOP(=O)([O-])OP(=O)([O-])[O-])c2C)c(N)n1
- pyruvate: CHEBI:15361; formula C3H3O3, charge -1; SMILES CC(=O)C(=O)[O-]
Reaction SMILES (left to right): CC(=O)[C@](C)(O)C(=O)[O-].CC1=NC(N)=C(C[N+]2=CSC(CCOP(=O)([O-])OP(=O)([O-])[O-])=C2C)C=N1>>CC1=NC(N)=C(C[N+]2=C(C(C)O)SC(CCOP(=O)([O-])OP(=O)([O-])[O-])=C2C)C=N1.CC(=O)C(=O)[O-]
Status: approved, chemically balanced.
Cross-references: KEGG R04672; MetaCyc RXN-14037
